Purine nucleoside phosphorylase (gene PNP, UniProt P00491, HMDBP03752, locus 14q13.1); also called Inosine phosphorylase, PNP, Inosine-guanosine phosphorylase

Organism: Homo sapiens
Type: enzyme
EC: 2.4.2.1
Location: Cytoplasm; cytoskeleton
General function: Involved in purine-nucleoside phosphorylase activity
Specific function: The purine nucleoside phosphorylases catalyze the phosphorolytic breakdown of the N-glycosidic bond in the beta-(deoxy)ribonucleoside molecules, with the formation of the corresponding free purine bases and pentose-1-phosphate.
Domains: PNP_UDP_1 (PF01048)

Reactions:
reaction R08368 (experimental data)
reaction R01561 (experimental data)
reaction R01863 (experimental data)
reaction R01969 (experimental data)
reaction R02147 (experimental data)
reaction R02294 (experimental data)
reaction R02295 (experimental data)
reaction R02297 (experimental data)
reaction R02484 (experimental data)
reaction R02557 (experimental data)
reaction R02748 (experimental data)

Associated metabolites:
Cladribine (PMID 8521855, 10444166, 10500836, 3260648, 6808516); Didanosine (PMID 17139284, 17016423); Guanine (PMID 17139284, 17016423); Guanosine (PMID 17139284, 17016423); Hypoxanthine (PMID 17139284, 17016423, 10592235); Inosine (PMID 17139284, 17016423, 10592235); Nebularine; Phosphate; Purine; Ribose 1-phosphate; Adenosine; Adenine; Deoxyguanosine; Deoxyribose 1-phosphate; Nicotinamide riboside; Niacinamide; Nicotinic acid ribonucleoside; Nicotinic acid; Hydrogen Ion; Xanthosine; Xanthine; Deoxyuridine; Uracil; Deoxyadenosine; Deoxyinosine

Pathways:
Adenine phosphoribosyltransferase deficiency (APRT) (SMP00535); Adenosine Deaminase Deficiency (SMP00144); Adenylosuccinate Lyase Deficiency (SMP00167); AICA-Ribosiduria (SMP00168); Azathioprine Action Pathway (SMP00427); Gout or Kelley-Seegmiller Syndrome (SMP00365); Lesch-Nyhan Syndrome (LNS) (SMP00364); Mercaptopurine Action Pathway (SMP00428); Mitochondrial DNA depletion syndrome (SMP00536); Molybdenum Cofactor Deficiency (SMP00203); Myoadenylate deaminase deficiency (SMP00537); Nicotinate and nicotinamide metabolism (map00760); Nicotinate and nicotinamide metabolism (map00760); Purine metabolism (map00230); Purine metabolism (map00230); Purine Nucleoside Phosphorylase Deficiency (SMP00210); purine nucleoside salvage; Pyrimidine metabolism (map00240); Thioguanine Action Pathway (SMP00430); Xanthine Dehydrogenase Deficiency (Xanthinuria) (SMP00220); Xanthinuria type I (SMP00512); Xanthinuria type II (SMP00513)

Gene Ontology:
Biological process: immune response; purine nucleobase metabolic process; purine nucleotide catabolic process; purine-containing compound salvage; positive regulation of T cell proliferation; response to drug; positive regulation of alpha-beta T cell differentiation; urate biosynthetic process; nicotinamide riboside catabolic process; NAD biosynthesis via nicotinamide riboside salvage pathway; inosine catabolic process; interleukin-2 secretion
Cellular component: cytoskeleton; cytosol
Function: transferase activity, transferring glycosyl groups; transferase activity; transferase activity, transferring pentosyl groups; purine-nucleoside phosphorylase activity; catalytic activity
Molecular function: purine-nucleoside phosphorylase activity; purine nucleobase binding; drug binding; nucleoside binding; phosphate ion binding
Process: nucleobase, nucleoside and nucleotide metabolic process; nucleoside metabolic process; nucleobase, nucleoside, nucleotide and nucleic acid metabolic process; cellular nitrogen compound metabolic process; nitrogen compound metabolic process; metabolic process

References:
PMID 14702039, PMID 15489334, PMID 19608861, PMID 19413330, PMID 12928150, PMID 6087295, PMID 3029074, PMID 2104852, PMID 1384322, PMID 8931706